Organism: Archaeoglobus fulgidus (strain ATCC 49558 / DSM 4304 / JCM 9628 / NBRC 100126 / VC-16)

Member: Formylmethanofuran--tetrahydromethanopterin formyltransferase, gene ftr (AF_2207), UniProt O28076, EC 2.3.1.101
  N-formylmethanofuran + 5,6,7,8-tetrahydromethanopterin + H(+) = N(5)-formyl-5,6,7,8-tetrahydromethanopterin + methanofuran [RHEA:18061]
  Location: Cytoplasm
  Evidence for the pathway: by sequence model
Member: Methenyltetrahydromethanopterin cyclohydrolase, gene mch (AF_1935), UniProt O28344, EC 3.5.4.27
  5,10-methenyl-5,6,7,8-tetrahydromethanopterin + H2O = N(5)-formyl-5,6,7,8-tetrahydromethanopterin + H(+) [RHEA:19053]
  Location: Cytoplasm
  Function: Catalyzes the hydrolysis of methenyl-H(4)MPT(+) to 5-formyl-H(4)MPT.
Member: 5,10-methylenetetrahydromethanopterin reductase, gene mer (AF_1066), UniProt O29196, EC 1.5.98.2
  5-methyl-5,6,7,8-tetrahydromethanopterin + oxidized coenzyme F420-(gamma-L-Glu)(n) + H(+) = 5,10-methylenetetrahydromethanopterin + reduced coenzyme F420-(gamma-L-Glu)(n) [RHEA:21144]
  Location: Cytoplasm
  Function: Catalyzes the oxidation of methyl-H(4)MPT to methylene-H(4)MPT.
  Evidence for the pathway: by sequence model
Member: F420-dependent methylenetetrahydromethanopterin dehydrogenase, gene mtd (AF_0714), UniProt O29544, EC 1.5.98.1
  5,10-methylenetetrahydromethanopterin + oxidized coenzyme F420-(gamma-L-Glu)(n) + 2 H(+) = 5,10-methenyl-5,6,7,8-tetrahydromethanopterin + reduced coenzyme F420-(gamma-L-Glu)(n) [RHEA:16721]

Pathway: lactate oxidation (metabolic intermediate metabolism) in Archaeoglobus fulgidus (strain ATCC 49558 / DSM 4304 / JCM 9628 / NBRC 100126 / VC-16).
